Data on one enzyme class from the literature (BRENDA) (part 3 of 4)
Reaction: an aldehyde + NAD(P)+ + H2O = a carboxylate + NAD(P)H + H+
Substrates and products in Bacillus licheniformis: acetaldehyde + NAD+ -> acetate + NADH + H+ [Lo 2010]; acetaldehyde + NADP+ -> acetate + NADPH + H+ [Lo 2010]; butyraldehyde + NAD+ -> butyrate + NADH + H+ [Lo 2010]; butyraldehyde + NADP+ -> butyrate + NADPH + H+ [Lo 2010]; isovaleraldehyde + NAD+ -> isovalerate + NADH + H+ [Lo 2010]; isovaleraldehyde + NADP+ -> isovalerate + NADPH + H+ [Lo 2010]; no activity with formaldehyde and benzaldehyde [Lo 2010]; n-propanal + NADP+ -> propionate + NADPH + H+ [Lo 2010]; propionaldehyde + NAD+ + H2O -> propionate + NADH + H+ (best substrate combination) [Lo 2010]; propionaldehyde + NADP+ + H2O -> propionate + NADPH + H+ [Lo 2010]; valeraldehyde + NAD+ -> valerate + NADH + H+ [Lo 2010]; valeraldehyde + NADP+ -> valerate + NADPH + H+ [Lo 2010]
Cofactors in Bacillus licheniformis: NAD+ (preferred cofactor) [Lo 2010]; NADP+ [Lo 2010]
Metals and ions in Bacillus licheniformis: the enzyme does not require metal ions for its enzymatic reaction [Lo 2010]
Activators (+) in Bacillus licheniformis: 2-mercaptoethanol (246% activity at 2 mM) [Lo 2010]; dithiothreitol (276% activity at 2 mM) [Lo 2010]
Inhibitors (-) in Bacillus licheniformis: 1,2-Cyclohexanedione (33% residual activity at 2.5 mM) [Lo 2010]; 2,4-Dinitro-1-fluorobenzene (11% residual activity at 2.5 mM) [Lo 2010]; Co2+ (89% residual activity at 1 mM) [Lo 2010]; Cu2+ (20% residual activity at 1 mM) [Lo 2010]; diethyl dicarbonate (2% residual activity at 2.5 mM) [Lo 2010]; ethyl acetimidate (71% residual activity at 250 mM) [Lo 2010]; Fe2+ (88% residual activity at 1 mM) [Lo 2010]; Hg2+ (complete inhibition at 0.25 mM) [Lo 2010]; Mg2+ (89% residual activity at 1 mM) [Lo 2010]; Mn2+ (89% residual activity at 1 mM) [Lo 2010]; not inhibited by EDTA [Lo 2010]; N-Acetylimidazole (75% residual activity at 2.5 mM) [Lo 2010]; N-bromosuccinimide (66% residual activity at 0.5 mM) [Lo 2010]; phenylmethylsulfonyl fluoride (73% residual activity at 2.5 mM) [Lo 2010]; Woodward's reagent K (71% residual activity at 50 mM) [Lo 2010]
KM in Bacillus licheniformis: 0.12 mM for Valeraldehyde (with NAD+ as cosubstrate, in 50 mM potassium phosphate buffer (pH 7.0), 1 mM dithiothreitol, at 37°C) [Lo 2010]; 0.34 mM for Valeraldehyde (with NADP+ as cosubstrate, in 50 mM potassium phosphate buffer (pH 7.0), 1 mM dithiothreitol, at 37°C) [Lo 2010]; 0.46 mM for propionaldehyde (with NAD+ as cosubstrate, in 50 mM potassium phosphate buffer (pH 7.0), 1 mM dithiothreitol, at 37°C) [Lo 2010]; 0.65 mM for propionaldehyde (with NADP+ as cosubstrate, in 50 mM potassium phosphate buffer (pH 7.0), 1 mM dithiothreitol, at 37°C) [Lo 2010]; 2.95 mM for Butyraldehyde (with NAD+ as cosubstrate, in 50 mM potassium phosphate buffer (pH 7.0), 1 mM dithiothreitol, at 37°C) [Lo 2010]; 4.93 mM for Butyraldehyde (with NADP+ as cosubstrate, in 50 mM potassium phosphate buffer (pH 7.0), 1 mM dithiothreitol, at 37°C) [Lo 2010]; 9.87 mM for Isovaleraldehyde (with NAD+ as cosubstrate, in 50 mM potassium phosphate buffer (pH 7.0), 1 mM dithiothreitol, at 37°C) [Lo 2010]; 10.78 mM for Isovaleraldehyde (with NADP+ as cosubstrate, in 50 mM potassium phosphate buffer (pH 7.0), 1 mM dithiothreitol, at 37°C) [Lo 2010]; 18.89 mM for acetaldehyde (with NAD+ as cosubstrate, in 50 mM potassium phosphate buffer (pH 7.0), 1 mM dithiothreitol, at 37°C) [Lo 2010]; 393.4 mM for acetaldehyde (with NADP+ as cosubstrate, in 50 mM potassium phosphate buffer (pH 7.0), 1 mM dithiothreitol, at 37°C) [Lo 2010]
kcat in Bacillus licheniformis: 0.91 s-1 for Isovaleraldehyde (with NADP+ as cosubstrate, in 50 mM potassium phosphate buffer (pH 7.0), 1 mM dithiothreitol, at 37°C) [Lo 2010]; 1.11 s-1 for acetaldehyde (with NADP+ as cosubstrate, in 50 mM potassium phosphate buffer (pH 7.0), 1 mM dithiothreitol, at 37°C) [Lo 2010]; 3.58 s-1 for Isovaleraldehyde (with NAD+ as cosubstrate, in 50 mM potassium phosphate buffer (pH 7.0), 1 mM dithiothreitol, at 37°C) [Lo 2010]; 4.46 s-1 for acetaldehyde (with NAD+ as cosubstrate, in 50 mM potassium phosphate buffer (pH 7.0), 1 mM dithiothreitol, at 37°C) [Lo 2010]; 11.5 s-1 for Butyraldehyde (with NADP+ as cosubstrate, in 50 mM potassium phosphate buffer (pH 7.0), 1 mM dithiothreitol, at 37°C) [Lo 2010]; 13.36 s-1 for propionaldehyde (with NADP+ as cosubstrate, in 50 mM potassium phosphate buffer (pH 7.0), 1 mM dithiothreitol, at 37°C) [Lo 2010]; 19.41 s-1 for Valeraldehyde (with NADP+ as cosubstrate, in 50 mM potassium phosphate buffer (pH 7.0), 1 mM dithiothreitol, at 37°C) [Lo 2010]; 30.99 s-1 for Valeraldehyde (with NAD+ as cosubstrate, in 50 mM potassium phosphate buffer (pH 7.0), 1 mM dithiothreitol, at 37°C) [Lo 2010]; 32.8 s-1 for Butyraldehyde (with NAD+ as cosubstrate, in 50 mM potassium phosphate buffer (pH 7.0), 1 mM dithiothreitol, at 37°C) [Lo 2010]; 49.38 s-1 for propionaldehyde (with NAD+ as cosubstrate, in 50 mM potassium phosphate buffer (pH 7.0), 1 mM dithiothreitol, at 37°C) [Lo 2010]
kcat/KM in Bacillus licheniformis: 0.003 mM-1 s-1 for acetaldehyde (with NADP+ as cosubstrate, in 50 mM potassium phosphate buffer (pH 7.0), 1 mM dithiothreitol, at 37°C) [Lo 2010]; 0.09 mM-1 s-1 for Isovaleraldehyde (with NADP+ as cosubstrate, in 50 mM potassium phosphate buffer (pH 7.0), 1 mM dithiothreitol, at 37°C) [Lo 2010]; 0.24 mM-1 s-1 for acetaldehyde (with NAD+ as cosubstrate, in 50 mM potassium phosphate buffer (pH 7.0), 1 mM dithiothreitol, at 37°C) [Lo 2010]; 0.36 mM-1 s-1 for Isovaleraldehyde (with NAD+ as cosubstrate, in 50 mM potassium phosphate buffer (pH 7.0), 1 mM dithiothreitol, at 37°C) [Lo 2010]; 2.39 mM-1 s-1 for Butyraldehyde (with NADP+ as cosubstrate, in 50 mM potassium phosphate buffer (pH 7.0), 1 mM dithiothreitol, at 37°C) [Lo 2010]; 11.89 mM-1 s-1 for Butyraldehyde (with NAD+ as cosubstrate, in 50 mM potassium phosphate buffer (pH 7.0), 1 mM dithiothreitol, at 37°C) [Lo 2010]; 20.67 mM-1 s-1 for propionaldehyde (with NADP+ as cosubstrate, in 50 mM potassium phosphate buffer (pH 7.0), 1 mM dithiothreitol, at 37°C) [Lo 2010]; 56.66 mM-1 s-1 for Valeraldehyde (with NADP+ as cosubstrate, in 50 mM potassium phosphate buffer (pH 7.0), 1 mM dithiothreitol, at 37°C) [Lo 2010]; 107.5 mM-1 s-1 for propionaldehyde (with NAD+ as cosubstrate, in 50 mM potassium phosphate buffer (pH 7.0), 1 mM dithiothreitol, at 37°C) [Lo 2010]; 257 mM-1 s-1 for Valeraldehyde (with NAD+ as cosubstrate, in 50 mM potassium phosphate buffer (pH 7.0), 1 mM dithiothreitol, at 37°C) [Lo 2010]
Subunits in Bacillus licheniformis: homotetramer (4 * 52682, calculated from amino acid sequence) [Lo 2010]; homotetramer (4 * 53000, calculated from amino acid sequence) [Lo 2010]
Molecular weight in Bacillus licheniformis: 52682 Da (4 * 52682, calculated from amino acid sequence) [Lo 2010]; 53000 Da (4 * 53000, calculated from amino acid sequence) [Lo 2010]; 220000 Da (gel filtration) [Lo 2010]
pH optimum in Bacillus licheniformis: 7 [Lo 2010]
Temperature optimum in Bacillus licheniformis: 37 °C [Lo 2010]
pH stability in Bacillus licheniformis: 4-6 (pH 6.0 attenuates more than 39% of enzymatic activity. At pH 5.0, 3% of the activity remains. The enzymatic activity is completely abolished at pH values of or below 4.0) [Lo 2010]
Thermal stability in Bacillus licheniformis: 20-40 °C (the enzyme appears to be stable at 20°C, but becomes very unstable at a temperature above 37°C, most likely due to thermal denaturation) [Lo 2010]
Cloning in Bacillus licheniformis: expressed in Escherichia coli M15(pREP4) cells [Lo 2010]
Purification in Bacillus licheniformis: Ni2+-NTA resin column chromatography [Lo 2010]
Substrates and products in Cytophaga sp.: acetaldehyde + NAD(P)+ + H2O => acetate + NAD(P)H + H+ [Yamanaka 2002]; benzaldehyde + NAD+ + H2O -> benzoate + NADH + H+ [Yamanaka 2002]; benzaldehyde + NAD+ + H2O => benzoate + NADH + H+ (pro-R specific) [Yamanaka 2002, Oikawa 2003]; benzaldehyde + NADP+ + H2O => benzoate + NADPH (25% of activity with NAD+) [Yamanaka 2002, Oikawa 2003]; butyraldehyde + NAD(P)+ + H2O => butanoate + NAD(P)H + H+ [Yamanaka 2002]; formaldehyde + NAD(P)+ + H2O => formate + NAD(P)H + H+ [Yamanaka 2002]; glyceraldehyde + NAD(P)+ + H2O => glycerate + NAD(P)H + H+ [Yamanaka 2002]; heptylaldehyde + NAD(P)+ + H2O => heptanoate + NAD(P)H + H+ [Yamanaka 2002]; hexylaldehyde + NAD(P)+ + H2O => hexanoate + NAD(P)H + H+ [Yamanaka 2002]; isobutyraldehyde + NAD(P)+ + H2O -> isobutanoate + NAD(P)H + H+ [Yamanaka 2002]; isobutyraldehyde + NAD(P)+ + H2O => isobutanoate + NAD(P)H + H+ [Yamanaka 2002]; isovaleraldehyde + NAD(P)+ + H2O => isovalerate + NAD(P)H [Yamanaka 2002]; m-bromobenzaldehyde + NAD(P)+ + H2O => m-bromobenzoate + NAD(P)H + H+ [Yamanaka 2002]; m-chlorobenzaldehyde + NAD(P)+ + H2O => m-chlorobenzoate + NAD(P)H + H+ [Yamanaka 2002]; m-fluorobenzaldehyde + NAD(P)+ + H2O => m-fluorobenzoate + NAD(P)H + H+ [Yamanaka 2002]; o-fluorobenzaldehyde + NAD(P)+ + H2O => o-fluorobenzoate + NAD(P)H + H+ [Yamanaka 2002]; o-methoxybenzaldehyde + NAD(P)+ + H2O => o-methoxybenzoate + NAD(P)H + H+ [Yamanaka 2002]; octylaldehyde + NAD(P)+ + H2O => octanoate + NAD(P)H + H+ [Yamanaka 2002]; p-bromobenzaldehyde + NAD(P)+ + H2O => p-bromobenzoate + NAD(P)H + H+ [Yamanaka 2002]; p-chlorobenzaldehyde + NAD(P)+ + H2O => p-chlorobenzoate + NAD(P)H + H+ [Yamanaka 2002]; p-fluorobenzaldehyde + NAD(P)+ + H2O => p-fluorobenzoate + NAD(P)H + H+ [Yamanaka 2002]; p-isopropylbenzaldehyde + NAD(P)+ + H2O => p-isopropylbenzoate + NAD(P)H + H+ [Yamanaka 2002]; propionaldehyde + NAD(P)+ + H2O => propionate + NAD(P)H [Yamanaka 2002]; valeraldehyde + NAD(P)+ + H2O => valerate + NAD(P)H + H+ [Yamanaka 2002]; acetaldehyde + NAD(P)+ + H2O => acetate + NAD(P)H + H+ (51% of activity with benzaldehyde) [Oikawa 2003]; butyraldehyde + NAD(P)+ + H2O => butanoate + NAD(P)H + H+ (23% of activity with benzaldehyde) [Oikawa 2003]; DL-glyceraldehyde + NAD(P)+ + H2O => glycerate + NAD(P)H + H+ (14% of activity with benzaldehyde) [Oikawa 2003]; formaldehyde + NAD(P)+ + H2O => formate + NAD(P)H + H+ (52% of activity with benzaldehyde) [Oikawa 2003]; heptylaldehyde + NAD(P)+ + H2O => heptanoate + NAD(P)H + H+ (12% of activity with benzaldehyde) [Oikawa 2003]
Substrates and products in Cytophaga sp.: hexylaldehyde + NAD(P)+ + H2O => hexanoate + NAD(P)H + H+ (22% of activity with benzaldehyde) [Oikawa 2003]; isobutyraldehyde + NAD(P)+ + H2O => isobutanoate + NAD(P)H + H+ (188% of activity with benzaldehyde) [Oikawa 2003]; isovaleraldehyde + NAD(P)+ + H2O => isovalerate + NAD(P)H (83% of activity with benzaldehyde) [Oikawa 2003]; m-bromobenzaldehyde + NAD(P)+ + H2O => m-bromobenzoate + NAD(P)H + H+ (28% of activity with benzaldehyde) [Oikawa 2003]; m-chlorobenzaldehyde + NAD(P)+ + H2O => m-chlorobenzoate + NAD(P)H + H+ (35% of activity with benzaldehyde) [Oikawa 2003]; m-fluorobenzaldehyde + NAD(P)+ + H2O => m-fluorobenzoate + NAD(P)H + H+ (41% of activity with benzaldehyde) [Oikawa 2003]; o-fluorobenzaldehyde + NAD(P)+ + H2O => o-fluorobenzoate + NAD(P)H + H+ (100% of activity with benzaldehyde) [Oikawa 2003]; o-methoxybenzaldehyde + NAD(P)+ + H2O => o-methoxybenzoate + NAD(P)H + H+ (18% of activity with benzaldehyde) [Oikawa 2003]; octylaldehyde + NAD(P)+ + H2O => octanoate + NAD(P)H + H+ (10% of activity with benzaldehyde) [Oikawa 2003]; p-bromobenzaldehyde + NAD(P)+ + H2O => p-bromobenzoate + NAD(P)H + H+ (14% of activity with benzaldehyde) [Oikawa 2003]; p-chlorobenzaldehyde + NAD(P)+ + H2O => p-chlorobenzoate + NAD(P)H + H+ (35% of activity with benzaldehyde) [Oikawa 2003]; p-fluorobenzaldehyde + NAD(P)+ + H2O => p-fluorobenzoate + NAD(P)H + H+ (75% of activity with benzaldehyde) [Oikawa 2003]; p-isopropylbenzaldehyde + NAD(P)+ + H2O => p-isopropylbenzoate + NAD(P)H + H+ (15% of activity with benzaldehyde) [Oikawa 2003]; propionaldehyde + NAD(P)+ + H2O => propionate + NAD(P)H (75% of activity with benzaldehyde) [Oikawa 2003]; valeraldehyde + NAD(P)+ + H2O => valerate + NAD(P)H + H+ (16.3% of activity with benzaldehyde) [Oikawa 2003]
KM in Cytophaga sp.: 0.016 mM for Isobutyraldehyde (30°C, pH 10.0) [Yamanaka 2002]; 0.068 mM for NAD+ (30°C, pH 10.0) [Yamanaka 2002]; 0.083 mM for benzaldehyde (30°C, pH 10.0) [Yamanaka 2002]
Specific activity in Cytophaga sp.: 14.1 µmol/min/mg [Yamanaka 2002]
Subunits in Cytophaga sp.: dimer (2 * 56000, SDS-PAGE) [Yamanaka 2002]
Molecular weight in Cytophaga sp.: 56000 Da (2 * 56000, SDS-PAGE) [Yamanaka 2002]; 110000 Da (gel filtration) [Yamanaka 2002]
pH optimum in Cytophaga sp.: 10-10.5 [Yamanaka 2002]
Temperature optimum in Cytophaga sp.: 55-60 °C [Yamanaka 2002]; 55 °C [Oikawa 2003]
pH stability in Cytophaga sp.: 5.5-10 (no loss of activity) [Yamanaka 2002]
Thermal stability in Cytophaga sp.: 45 °C (30% loss of activity after 2 h) [Yamanaka 2002]; 50 °C (50% loss of activity after 65 min) [Yamanaka 2002]
Storage in Cytophaga sp.: -20°C, 10 mM potassium phosphate, pH 7.0, several months, no loss of activity [Yamanaka 2002]
Purification in Cytophaga sp.: ammonium sulfate, Phenyl-Toyopearl, Red-Sepharose [Yamanaka 2002]
Substrates and products in Bacillus cereus: acetaldehyde + NAD+ + H2O -> acetate + NADH + H+ [Hong 2016]; all-trans-retinal + NAD+ + H2O -> all-trans-retinoic acid + NADH + H+ [Hong 2016]; all-trans-retinal + NADP+ + H2O -> all-trans-retinol + NADPH + H+ [Hong 2016]; benzaldehyde + NAD+ + H2O -> benzoate + NADH + H+ [Hong 2016]; no activity with 9-cis-retinal and 13-cis-retinal [Hong 2016]; acetaldehyde + NAD(P)+ + H2O -> acetate + NAD(P)H + H+ [Jung 2017]; all-trans-retinal + NAD+ -> all-trans-retinol + NADH + H+ [Jung 2017]; all-trans-retinal + NADP+ -> all-trans-retinol + NADPH + H+ [Jung 2017]; all-trans-retinol + NAD+ + H2O -> all-trans-retinoic acid + NADH + H+ [Jung 2017]; all-trans-retinol + NADP+ + H2O -> all-trans-retinoic acid + NADPH + H+ [Jung 2017]; benzaldehyde + NAD(P)+ + H2O -> benzoate + NAD(P)H + H+ [Jung 2017]; in the first acylation step, the activated catalytic Cys, Cys300 in BcALDH, attacks the substrate aldehyde group to form a thio-hemiacetal intermediate. The oxidized NAD(P)+ cofactor takes up a hydride ion from the thio-hemiacetal intermediate, which transforms it to a thioester intermediate. This intermediate is then deacylated by a water molecule, in which the additional catalytic residue Glu, Glu266 in BcALDH, activates the hydrolytic water molecule by abstracting a proton. Finally, the reduced NAD(P)H is released. Plausible mechanism for the minor reducing activity of BcALDH with all-trans-retinal, overview. The beta-ionone ring of the superimposed retinoic acid (REA) is bound at the mouth of the channel and exposed to the solvent. The substrate binding pocket-bound REA shows a bent conformation in the carbon positions from 9 to 11. Molecular docking of retinoic acid into the enzyme structure. BcALDH has a strict substrate preference for oxidation of all-trans-retinal, with no activity detected against 9-cis-retinal and 13-cis-retinal. BcALDH also has 14 and 30fold lower Km values for all-trans-retinal compared to the small aldehydes acetaldehyde and benzaldehyde, respectively [Jung 2017]
Cofactors in Bacillus cereus: NAD+ [Ngo 2013, Hong 2016, Jung 2017]; NADP+ [Ngo 2013, Hong 2016, Jung 2017]; the nicotinamide moieties of NAD+ and NADP+ directly interact with the conserved catalytic residues Cys300 and Glu266, and binding causes concerted conformational changes. Flexible cofactor-binding pocket of BcALDH. Cofactor-enzyme binding structure analysis, overview [Jung 2017]
KM in Bacillus cereus: 0.0037 mM for NAD+ (mutant enzyme C300S, with all-trans-retinal as cosubstrate, at pH 7.0 and 37°C) [Hong 2016]; 0.004 mM for NAD+ (wild type enzyme, with all-trans-retinal as cosubstrate, at pH 7.0 and 37°C) [Hong 2016]; 0.00625 mM for NAD+ (mutant enzyme E457V, with all-trans-retinal as cosubstrate, at pH 7.0 and 37°C) [Hong 2016]; 0.007 mM for all-trans-retinal (with NAD+ as cosubstrate, at pH 7.0 and 37°C) [Hong 2016]; 0.01 mM for NAD+ (mutant enzyme E194S, with all-trans-retinal as cosubstrate, at pH 7.0 and 37°C) [Hong 2016]; 0.095 mM for acetaldehyde (at pH 7.0 and 37°C) [Hong 2016]; 0.2 mM for benzaldehyde (at pH 7.0 and 37°C) [Hong 2016]
kcat in Bacillus cereus: 0.0007 s-1 for NAD+ (mutant enzyme C300S, with all-trans-retinal as cosubstrate, at pH 7.0 and 37°C) [Hong 2016]; 0.0017 s-1 for NAD+ (wild type enzyme, with all-trans-retinal as cosubstrate, at pH 7.0 and 37°C) [Hong 2016]; 0.005 s-1 for NAD+ (mutant enzyme E194S, with all-trans-retinal as cosubstrate, at pH 7.0 and 37°C) [Hong 2016]; 0.005 s-1 for all-trans-retinal (with NAD+ as cosubstrate, at pH 7.0 and 37°C) [Hong 2016]; 0.026 s-1 for NAD+ (mutant enzyme E457V, with all-trans-retinal as cosubstrate, at pH 7.0 and 37°C) [Hong 2016]; 0.183 s-1 for acetaldehyde (at pH 7.0 and 37°C) [Hong 2016]; 0.217 s-1 for benzaldehyde (at pH 7.0 and 37°C) [Hong 2016]
kcat/KM in Bacillus cereus: 0.16 mM-1 s-1 for NAD+ (mutant enzyme C300S, with all-trans-retinal as cosubstrate, at pH 7.0 and 37°C) [Hong 2016]; 0.42 mM-1 s-1 for NAD+ (wild type enzyme, with all-trans-retinal as cosubstrate, at pH 7.0 and 37°C) [Hong 2016]; 0.5 mM-1 s-1 for NAD+ (mutant enzyme E194S, with all-trans-retinal as cosubstrate, at pH 7.0 and 37°C) [Hong 2016]; 0.67 mM-1 s-1 for all-trans-retinal (with NAD+ as cosubstrate, at pH 7.0 and 37°C) [Hong 2016]; 1.08 mM-1 s-1 for benzaldehyde (at pH 7.0 and 37°C) [Hong 2016]; 1.85 mM-1 s-1 for acetaldehyde (at pH 7.0 and 37°C) [Hong 2016]; 4.1 mM-1 s-1 for NAD+ (mutant enzyme E457V, with all-trans-retinal as cosubstrate, at pH 7.0 and 37°C) [Hong 2016]
Function in Bacillus cereus: enzyme structure comparisons, overview [Jung 2017]; physiological function (enzyme BcALDH is an atypical aldehyde dehydrogenase having bidirectional oxidizing and reducing activities) [Jung 2017]
Variants in Bacillus cereus: C300A (the variant shows no oxidation activity) [Hong 2016]; E194S (the variant shows 15fold higher catalytic efficiency (kcat/Km) for the reduction of all-trans-retinal than the wild type enzyme) [Hong 2016]; E266A (the variant shows no oxidation activity) [Hong 2016]; E457V (the variant shows 7.5fold higher catalytic efficiency (kcat/Km) for the reduction of all-trans-retinal than the wild type enzyme) [Hong 2016]
Subunits in Bacillus cereus: homotetramer (4 * 54000, SDS-PAGE) [Ngo 2013, Hong 2016]
Molecular weight in Bacillus cereus: 54000 Da (4 * 54000, SDS-PAGE) [Ngo 2013, Hong 2016]; 216000 Da (gel filtration) [Hong 2016]
Crystal structure in Bacillus cereus: hanging drop vapor diffusion method, using 0.15 M DL-malic acid pH 7.0, 18% (w/v) PEG 3350 [Ngo 2013]; purified recombinant BcALDH alone and in complex with NAD+ and NADP+ cofactors, sitting drop vapour diffusion method, mixing of 10 mg/ml protein in 25 mM Tris, pH 7.5, 15 mM NaCl, and 3 mM 2-mercaptoethanol, with crystallization solution containing 0.15 M DL-malic acid, pH 7.0, and 18% PEG 3350 w/v, at 14°C, 1 week, X-ray diffraction structure determination and analysis at 2.0-2.6 A resolution, molecular replacement using human ALDH2 structure (PDB ID 4FR8) as the search model, modeling. The apo-BcALDH structure contains four protomers in the asymmetric unit [Jung 2017]
Cloning in Bacillus cereus: expressed in Escherichia coli ER2566 cells [Ngo 2013, Hong 2016]; recombinant tagged enzyme expression in Escherichia coli strain ER2566 [Jung 2017]
Purification in Bacillus cereus: immobilized metal ion affinity column chromatography [Ngo 2013]; Sephacryl S-300 gel filtration [Hong 2016]; recombinant tagged enzyme from Escherichia coli strain ER2566 by metal chelating affinity chromatography, desalting gel filtration, and dialysis [Jung 2017]
Application in Bacillus cereus: synthesis (the enzyme can be useful in the production of retinoic acid and related high-end products) [Jung 2017]
Natural substrates and products in Sphingopyxis macrogoltabida: an aldehyde + NAD(P)+ + H2O -> an acid + NAD(P)H + H+ [Ohta 2005]
Substrates and products in Sphingopyxis macrogoltabida: acetaldehyde + NADP+ + H2O -> acetate + NADPH + H+ [Ohta 2005]; formaldehyde + NADP+ + H2O -> formate + NADPH + H+ [Ohta 2005]; n-butanal + NADP+ + H2O -> n-butanoate + NADPH + H+ [Ohta 2005]; n-decanal + NADP+ + H2O -> n-decanoate + NADPH + H+ [Ohta 2005]; n-dodecanal + NADP+ + H2O -> n-dodecanoate + NADPH + H+ [Ohta 2005]; n-hexanal + NADP+ + H2O -> n-hexanoate + NADPH + H+ [Ohta 2005]; n-nonanal + NADP+ + H2O -> n-nonanoate + NADPH + H+ [Ohta 2005]; n-octanal + NADP+ + H2O -> n-octanoate + NADPH + H+ [Ohta 2005]; n-pentanal + NADP+ + H2O -> n-pentanoate + NADPH + H+ [Ohta 2005]; n-propanal + NADP+ + H2O -> n-propanoate + NADPH + H+ [Ohta 2005]; n-tetradecanal + NADP+ + H2O -> n-tetradecanoate + NADPH + H+ [Ohta 2005]; n-tridecanal + NADP+ + H2O -> n-tridecanoate + NADPH + H+ [Ohta 2005]; n-undecanal + NADP+ + H2O -> n-undecanoate + NADPH + H+ [Ohta 2005]; polyethylene glycol 1000-aldehyde + NADP+ -> ? + NADPH [Ohta 2005]; polyethylene glycol 200-aldehyde + NADP+ -> ? + NADPH [Ohta 2005]; polyethylene glycol 400-aldehyde + NADP+ -> ? + NADPH [Ohta 2005]; polyethylene glycol 4000-aldehyde + NADP+ -> ? + NADPH (highest activtiy compared to other polyethylene glycolaldehydes) [Ohta 2005]; polyethylene glycol 6000-aldehyde + NADP+ -> ? + NADPH [Ohta 2005]
Cofactors in Sphingopyxis macrogoltabida: NAD+ [Ohta 2005]; NADP+ [Ohta 2005]; NADP+ (0.94 mol NADP per subunit) [Ohta 2005]
Metals and ions in Sphingopyxis macrogoltabida: Ca2+ [Ohta 2005]; Ca2+ (stimulating) [Ohta 2005]
Inhibitors (-) in Sphingopyxis macrogoltabida: Cd2+ (100% inhibition at 1 mM; 1 mM, 100% inhibition) [Ohta 2005]; Cu2+ (100% inhibition at 1 mM; 1 mM, 100% inhibition) [Ohta 2005]; Hg2+ (100% inhibition at 1 mM; 1 mM, 100% inhibition) [Ohta 2005]; p-chloromercuribenzoate (50 microM, 80% inhibition) [Ohta 2005]; p-mercuribenzoate (80% inhibition at 0.05 mM) [Ohta 2005]; Pb2+ (100% inhibition at 1 mM; 1 mM, 100% inhibition) [Ohta 2005]; pyrazole (100% inhibition at 1 mM; 1 mM, 100% inhibition) [Ohta 2005]; trans-4-(N,N-dimethylamino)-cinnamaldehyde (1 mM, 58% inhibition; 58% inhibition at 1 mM) [Ohta 2005]
KM in Sphingopyxis macrogoltabida: 0.137 mM for n-dodecanal (50 mM potassium phosphate buffer pH8.0, 1 mM CaCl2, 36°C) [Ohta 2005]
Specific activity in Sphingopyxis macrogoltabida: 0.07 µmol/min/mg (cell free extract) [Ohta 2005]; 0.49 µmol/min/mg (after the Ni-NTA purification step) [Ohta 2005]
Source tissue in Sphingopyxis macrogoltabida: cell culture [Ohta 2005]
Subunits in Sphingopyxis macrogoltabida: homotetramer (190000, molecular mass of the native enzyme is estimated by gel filtration, indicating that the enzyme is a homotetramer) [Ohta 2005]; homotetramer (4 * 46100, gel filtration) [Ohta 2005]
Molecular weight in Sphingopyxis macrogoltabida: 46100 Da (SDS-PAGE, recombinant enzyme) [Ohta 2005]; 46100 Da (molecular weight of one subunit, determined by gel filtration on a Superdex column and by SDS-PAGE) [Ohta 2005]; 190000 Da (190000, molecular mass of the native enzyme is estimated by gel filtration, indicating that the enzyme is a homotetramer) [Ohta 2005]
pH optimum in Sphingopyxis macrogoltabida: 8 [Ohta 2005]; 8 (activity assay) [Ohta 2005]
Temperature optimum in Sphingopyxis macrogoltabida: 36 °C [Ohta 2005]; 36 °C (activity assay) [Ohta 2005]
Cloning in Sphingopyxis macrogoltabida: expression as His-tag fusion protein in Echerichia coli Rosetta (DE3) pLys [Ohta 2005]; the pegC gene of Sphingomonas macrogoltabidus is cloned into the pGEM-T and pET23d vectors for expression of nicotinprotein aldehyde dehydrogenase in Escherichia coli Rosetta DE3 pLysS [Ohta 2005]
Purification in Sphingopyxis macrogoltabida: Ni-affinity chromatography [Ohta 2005]; on a Ni-NTA column [Ohta 2005]
Application in Sphingopyxis macrogoltabida: degradation (degradation of polyethylene glycols, PEGs) [Ohta 2005]
Natural substrates and products in Mus musculus: dual role for the corneal enzyme in providing the eye with protection against UV-B light: by oxidizing aldehydes generated through light-induced lipid peroxidation and by direct absorption of UV-B light by the enzyme [Downes 1993]
Substrates and products in Mus musculus: 4-hydroxy-2-nonenal + NADP+ + H2O <=> 4-hydroxy-2-nonenoic acid + NADPH + H+ [Downes 1993]; acetaldehyde + NAD+ + H2O -> acetate + NADH + H+ [Downes 1993, Alnouti 2008]; benzaldehyde + NAD+ + H2O -> benzoate + NADH + H+ [Downes 1993]; benzaldehyde + NADP+ -> benzoate + NADPH [Downes 1993]; hexanal + NAD+ + H2O -> hexanoate + NADH + H+ [Downes 1993]; malondialdehyde + NAD+ -> ? + NADH [Downes 1993]; enzyme prefers aldehyde products of lipid peroxidation as substrates [Downes 1993]; trans-2-hexenal + NAD+ -> trans-2-hexenoate + NADH [Downes 1993]
Cofactors in Mus musculus: NAD+ [Alnouti 2008]
Inhibitors (-) in Mus musculus: p-hydroxymercuribenzoate [Downes 1993]
KM in Mus musculus: 0.03 mM for 4-hydroxy-2-nonenal [Downes 1993]; 0.06 mM for NAD+ [Downes 1993]; 0.08 mM for hexanal [Downes 1993]; 0.11 mM for benzaldehyde [Downes 1993]; 0.12 mM for trans-2-hexenal [Downes 1993]; 1.4 mM for NADP+ [Downes 1993]; 15.63 mM for acetaldehyde [Downes 1993]
kcat in Mus musculus: 18.8 s-1 for NAD+ (reaction with benzyladehyde) [Downes 1993]; 20.9 s-1 for benzaldehyde [Downes 1993]; 26.1 s-1 for 4-hydroxy-2-nonenal [Downes 1993]; 33.1 s-1 for NADP+ (reaction with benzaldehyde) [Downes 1993]; 33.5 s-1 for acetaldehyde [Downes 1993]; 34 s-1 for hexanal [Downes 1993]; 35.1 s-1 for trans-2-hexenal [Downes 1993]
Specific activity in Mus musculus: 5.51 µmol/min/mg [Downes 1993]
Localisation in Mus musculus: cytosol [Alnouti 2008]; mitochondrion [Alnouti 2008]
Source tissue in Mus musculus: cornea [Downes 1993]; brain [Alnouti 2008]; duodenum [Alnouti 2008]; embryo [Alnouti 2008]; heart [Alnouti 2008]; ileum [Alnouti 2008]; jejunum [Alnouti 2008]; kidney [Alnouti 2008]; liver [Alnouti 2008]; lung [Alnouti 2008]; ovary [Alnouti 2008]; placenta [Alnouti 2008]; placenta (isozyme Aldh1a3 mRNA expression is highest in placenta) [Alnouti 2008]; small intestine [Alnouti 2008]; stomach [Alnouti 2008]; stomach (isozyme Aldh3a1 mRNA expression is highest in stomach) [Alnouti 2008]; testis [Alnouti 2008]; uterus [Alnouti 2008]
Subunits in Mus musculus: dimer (2 * 59000, SDS-PAGE) [Downes 1993]
Molecular weight in Mus musculus: 59000 Da (2 * 59000, SDS-PAGE) [Downes 1993]; 110000 Da (gel filtration) [Downes 1993]
Natural substrates and products in Equus caballus: isoenzyme f1 may be the primary enzyme for oxidizing the acetaldehyde produced during ethanol oxidation in vivo [Eckfeldt 1976]
Substrates and products in Equus caballus: acetaldehyde + NAD+ + H2O -> acetate + NADH + H+ [Eckfeldt 1982, Eckfeldt 1976]; benzaldehyde + NAD+ + H2O -> benzoate + NADH + H+ [Eckfeldt 1982, Eckfeldt 1976]; chloroacetaldehyde + NAD+ + H2O -> chloroacetate + NADH + H+ [Eckfeldt 1982, Eckfeldt 1976]; cinnamaldehyde + NAD+ + H2O -> cinnamate + NADH + H+ [Eckfeldt 1982, Eckfeldt 1976]; formaldehyde + NAD+ + H2O -> formate + NADH + H+ [Eckfeldt 1982, Eckfeldt 1976]; glycolaldehyde + NAD+ -> glycolate + NADH [Eckfeldt 1982]; isopentanal + NAD+ + H2O -> isopentanoate + NADH + H+ [Eckfeldt 1982, Eckfeldt 1976]; n-pentanal + NAD+ + H2O -> n-pentanoate + NADH + H+ [Eckfeldt 1982, Eckfeldt 1976]; phenylacetaldehyde + NAD+ + H2O -> phenylacetate + NADH + H+ [Eckfeldt 1982, Eckfeldt 1976]; propanal + NAD+ + H2O -> propionate + NADH + H+ [Eckfeldt 1982, Eckfeldt 1976]; acetaldehyde + NADP+ + H2O -> acetate + NADPH + H+ [Eckfeldt 1976]; glycolaldehyde + NADP+ + H2O -> glycolate + NADPH + H+ [Eckfeldt 1976]
Cofactors in Equus caballus: NAD+ (relative but not absolute specificity for NAD+ over NADP+) [Eckfeldt 1982]; NADP+ (relative but not absolute specificity for NAD+ over NADP+) [Eckfeldt 1982, Eckfeldt 1976]
Inhibitors (-) in Equus caballus: Chloral hydrate [Eckfeldt 1982]; Disulfiram [Eckfeldt 1982, Eckfeldt 1976]; p-hydroxymercuribenzoate [Eckfeldt 1982]; PCMB [Eckfeldt 1982]; Chloral hydrate (50% inhibition of isoenzyme F1 by 0.25 mM, 50% inhibition of isoenzyme F2 by 0.4 mM) [Eckfeldt 1976]
KM in Equus caballus: 0.0001 mM for pentanal (isoenzyme F1) [Eckfeldt 1982, Eckfeldt 1976]; 0.0002 mM for acetaldehyde (isoenzyme F2) [Eckfeldt 1982, Eckfeldt 1976]; 0.0003 mM for phenylacetaldehyde (isoenzyme F2) [Eckfeldt 1982, Eckfeldt 1976]; 0.0005 mM for isopentanal (isoenzyme F1) [Eckfeldt 1982, Eckfeldt 1976]; 0.003 mM for NAD+ (isoenzyme F1) [Eckfeldt 1982, Eckfeldt 1976]; 0.004 mM for phenylacetaldehyde (isoenzyme F1) [Eckfeldt 1982, Eckfeldt 1976]; 0.005 mM for propanal (isoenzyme F1) [Eckfeldt 1982, Eckfeldt 1976]; 0.01 mM for NADP+ (isoenzyme F2) [Eckfeldt 1982, Eckfeldt 1976]; 0.01 mM for Chloroacetaldehyde (isoenzyme F2) [Eckfeldt 1982, Eckfeldt 1976]; 0.03 mM for NAD+ (isoenzyme F2) [Eckfeldt 1982, Eckfeldt 1976]; 0.03 mM for Chloroacetaldehyde (isoenzyme F1) [Eckfeldt 1982, Eckfeldt 1976]; 0.05 mM for glycolaldehyde (isoenzyme F2) [Eckfeldt 1982, Eckfeldt 1976]; 0.07 mM for acetaldehyde (isoenzyme F1) [Eckfeldt 1982, Eckfeldt 1976]; 0.13 mM for glycolaldehyde (isoenzyme F1) [Eckfeldt 1982, Eckfeldt 1976]; 0.27 mM for formaldehyde (isoenzyme F2) [Eckfeldt 1982, Eckfeldt 1976]; 0.7 mM for NADP+ (isoenzyme F1) [Eckfeldt 1982, Eckfeldt 1976]; 0.94 mM for formaldehyde (isoenzyme F1) [Eckfeldt 1982, Eckfeldt 1976]; 0.003 mM for NAD+ (reaction with acetaldehyde) [Eckfeldt 1976]; 0.01 mM for NADP+ (reaction with acetaldehyde) [Eckfeldt 1976]; 0.03 mM for NAD+ (reaction with acetaldehyde) [Eckfeldt 1976]; 0.7 mM for NADP+ (reaction with acetaldehyde) [Eckfeldt 1976]
Specific activity in Equus caballus: 0.8 µmol/min/mg [Eckfeldt 1982, Eckfeldt 1976]; 0.35 µmol/min/mg (isoenzyme F1) [Eckfeldt 1976]; 1 µmol/min/mg (isoenzyme F2) [Eckfeldt 1976]
Source tissue in Equus caballus: liver [Eckfeldt 1976]
Subunits in Equus caballus: tetramer (4 * 52000, isoenzyme F1, SDS-PAGE) [Eckfeldt 1982, Eckfeldt 1976]; tetramer (4 * 53000, isoenzyme F2, SDS-PAGE) [Eckfeldt 1982, Eckfeldt 1976]
Molecular weight in Equus caballus: 52000 Da (4 * 52000, isoenzyme F1, SDS-PAGE) [Eckfeldt 1982, Eckfeldt 1976]; 53000 Da (4 * 53000, isoenzyme F2, SDS-PAGE) [Eckfeldt 1982, Eckfeldt 1976]; 230000 Da (isoenzyme F1, non-denaturing PAGE) [Eckfeldt 1982, Eckfeldt 1976]; 240000 Da (isoenzyme F2, non-denaturing PAGE) [Eckfeldt 1982, Eckfeldt 1976]
Purification in Equus caballus: isoenzyme F1 and F2 [Eckfeldt 1982, Eckfeldt 1976]

Enzyme: EC 1.2.1.5: aldehyde dehydrogenase [NAD(P)+].
Protein in Bacillus licheniformis: studied in [Lo 2010]
Names used in Bacillus licheniformis: aldehyde: NAD(P)+ oxidoreductase [Lo 2010]; ALDH [Lo 2010]; NAD(P)+-dependent aldehyde dehydrogenase [Lo 2010]; ybcD [Lo 2010]
Protein in Cytophaga sp.: alddh (Q8KZT4) (KUC-1, psychrophilic bacterium from antartic seawater) [Yamanaka 2002]; KUC-1, psychrophile isolated from antarctic seawater [Oikawa 2003]
Names used in Cytophaga sp.: ALDH [Yamanaka 2002]
Protein in Bacillus cereus: A0A150BLG9 [Ngo 2013, Hong 2016, Jung 2017]
Names used in Bacillus cereus: ALDH [Ngo 2013, Hong 2016]; BcALDH [Jung 2017]; see also EC 1.2.1.36 [Jung 2017]
Protein in Sphingopyxis macrogoltabida: studied in [Ohta 2005]
Names used in Sphingopyxis macrogoltabida: aldehyde dehydrogenase [Ohta 2005]; ALDH [Ohta 2005]; nicotinprotein aldehyde dehydrogenase [Ohta 2005]; PEG-ALDH [Ohta 2005]
Protein in Mus musculus: studied in [Downes 1993]; Aldh3a1 (P47739), Aldh3b1 (Q80VQ0), Aldh1a3 (Q9JHW9) [Alnouti 2008]
Names used in Mus musculus: Aldh1a3 (isozyme) [Alnouti 2008]; ALDH3A1 (isozyme) [Alnouti 2008]; Aldh3b1 (isozyme) [Alnouti 2008]
Protein in Equus caballus: studied in [Eckfeldt 1982, Eckfeldt 1976]

References:
[Downes 1993] Downes, J.E.; Holmes, R.S. Purification and properties of murine corneal aldehyde dehydrogenase (1993), Biochem. Mol. Biol. Int., 30, 525-535.
[Eckfeldt 1982] Eckfeldt, J.H.; Yonetani, T. Isozymes of aldehyde dehydrogenase from horse liver (1982), Methods Enzymol., 89, 474-479.
[Eckfeldt 1976] Eckfeldt, J.; Mope, L.; Takio, K.; Yonetani, T. Horse liver aldehyde dehydrogenase. Purification and characterization of two isozymes (1976), J. Biol. Chem., 251, 236-240.
[Yamanaka 2002] Yamanaka, Y.; Kazuoka, T.; Yoshida, M.; Yamanaka, K.; Oikawa, T.; Soda, K. Thermostable aldehyde dehydrogenase from psychrophile, Cytophaga sp. KUC-1: enzymological characteristics and functional properties (2002), Biochem. Biophys. Res. Commun., 298, 632-637.
[Oikawa 2003] Oikawa, T.; Kazuoka, T.; Soda, K. Paradoxical thermostable enzymes from psychrophile: molecular characterization and potentiality for biotechnological application (2003), J. Mol. Catal. B, 23, 65-70.
[Ohta 2005] Ohta, T.; Tani, A.; Kimbara, K.; Kawai, F. A novel nicotinoprotein aldehyde dehydrogenase involved in polyethylene glycol degradation (2005), Appl. Microbiol. Biotechnol., 68, 639-646.
[Alnouti 2008] Alnouti, Y.; Klaassen, C.D. Tissue distribution, ontogeny, and regulation of aldehyde dehydrogenase (Aldh) enzymes mRNA by prototypical microsomal enzyme inducers in mice (2008), Toxicol. Sci., 101, 51-64.
[Ngo 2013] Ngo, H.P.; Hong, S.H.; Oh, D.K.; Kang, L.W. Expression, crystallization and preliminary X-ray crystallographic analysis of aldehyde dehydrogenase (ALDH) from Bacillus cereus (2013), Acta Crystallogr. Sect. F, 69, 528-531.
[Lo 2010] Lo, H.F.; Chen, Y.J. Gene cloning and biochemical characterization of a NAD(P)+ -dependent aldehyde dehydrogenase from Bacillus licheniformis (2010), Mol. Biotechnol., 46, 157-167.
[Hong 2016] Hong, S.H.; Ngo, H.P.; Nam, H.K.; Kim, K.R.; Kang, L.W.; Oh, D.K. Alternative biotransformation of retinal to retinoic acid or retinol by an aldehyde dehydrogenase from Bacillus cereus (2016), Appl. Environ. Microbiol., 82, 3940-3946.
[Jung 2017] Jung, K.; Hong, S.H.; Ngo, H.P.; Ho, T.H.; Ahn, Y.J.; Oh, D.K.; Kang, L.W. Crystal structures of an atypical aldehyde dehydrogenase having bidirectional oxidizing and reducing activities (2017), Int. J. Biol. Macromol., 105, 816-824 .